Reactions and enzymes of one metabolic pathway
- UDP-N-acetylglucosamine-undecaprenyl-phosphate N-acetylglucosaminephosphotransferase (EC 2.7.8.33) [Escherichia coli K-12 wecA; Bacillus subtilis subsp. subtilis str. 168 tagO]: UDP-N-acetyl-alpha-D-glucosamine + ditrans,octacis-undecaprenyl phosphate = UMP + N-acetyl-alpha-D-glucosaminyl-diphospho-ditrans,octacis-undecaprenol
   note: natural substrates
   ids: KEGG R08856; MetaCyc GLCNACPTRANS-RXN; BRENDA BR49478
-  (EC 2.4.1): UDP-N-acetyl-alpha-D-glucosamine + alpha-D-Gal-(1rarr3)-alpha-D-GalNAc-PP-Und = UDP + beta-D-GlcNAc-(1rarr3)-alpha-D-Gal-(1rarr3)-GalNAc-PP-Und + H+
   note: natural substrates
   ids: MetaCyc RXN-22120
- alpha-1,2-colitosyltransferase (EC 2.4.1.341): GDP-beta-colitose + beta-D-Gal-(1rarr3)-beta-D-GlcNAc-(1rarr3)-alpha-D-Gal-(1rarr3)-GalNAc-PP-Und = alpha-L-Col-(1rarr2)-beta-D-Gal-(1rarr3)-beta-D-GlcNAc-(1rarr3)-alpha-D-Gal-(1rarr3)-GalNAc-PP-Und + GDP + H+
   note: natural substrates
   ids: MetaCyc RXN-17515
-  (EC 2.4.1): UDP-alpha-D-galactose + beta-D-GlcNAc-(1rarr3)-alpha-D-Gal-(1rarr3)-GalNAc-PP-Und = UDP + beta-D-Gal-(1rarr3)-beta-D-GlcNAc-(1rarr3)-alpha-D-Gal-(1rarr3)-GalNAc-PP-Und + H+
   note: natural substrates
   ids: MetaCyc RXN-22118
-  (EC 2.4.1): UDP-alpha-D-galactose + alpha-D-GalNAc-PP-Und = alpha-D-Gal-(1rarr3)-alpha-D-GalNAc-PP-Und + UDP + H+
   note: natural substrates
   ids: MetaCyc RXN-22119
- N-acetyl-alpha-D-glucosaminyl-diphospho-ditrans,octacis-undecaprenol 4-epimerase (EC 5.1.3.26): N-acetyl-alpha-D-glucosaminyl-diphospho-ditrans,octacis-undecaprenol = N-acetyl-alpha-D-galactosaminyl-diphospho-ditrans,octacis-undecaprenol
   note: natural substrates
   ids: MetaCyc RXN-14572; BRENDA BR50723
- no enzyme assigned: alpha-L-Col-(1rarr2)-beta-D-Gal-(1rarr3)-beta-D-GlcNAc-(1rarr3)-alpha-D-Gal-(1rarr3)-GalNAc-PP-Und + H+ = alpha-L-Col-(1rarr2)-beta-D-Gal-(1rarr3)-beta-D-GlcNAc-(1rarr3)-alpha-D-Gal-(1rarr3)-GalNAc-PP-Und + H+
   note: natural substrates
   ids: MetaCyc RXN-22121
-  (EC 2.4.99): alpha-L-Col-(1rarr2)-beta-D-Gal-(1rarr3)-beta-D-GlcNAc-(1rarr3)-alpha-D-Gal-(1rarr3)-GalNAc-PP-Und = Escherichia coli serotype O:55/Salmonella enterica serotype O:50 O antigen + di-trans,octa-cis-undecaprenyl diphosphate + H+
   note: natural substrates, protein
   ids: MetaCyc RXN-22122
Gene names in square brackets are Swiss-Prot proteins with that EC number.

Pathway: Escherichia coli serotype O:55/Salmonella enterica serotype O:50 O antigen biosynthesis (MetaCyc pathway; reactions matched in BKMS-react)